Pathway figure: Vitamin B6 in Health and Disease
Paper: Vitamin B6 in Health and Disease. Kamilla Stach, et al. Nutrients. 2021 Sep;13(9):3229. PMC8467949, F3
Text mining of the figure suggests these Mus musculus genes: oh, H20, Kmo

Caption: A role of PLP in the kynurenine pathway.
